ecoli (UPDATE) (SBML model, repository matthiaskoenig/sbmlutils)

E.coli core DFBA model
Model version: 3
UPDATE submodel
Submodel for dynamically updating the metabolite count. This updates the ode model based on the FBA fluxes.
Description
This is a metabolism model of Escherichia coli str. K-12 substr. MG1655 in SBML format.
The content of this model has been carefully created in a manual research effort. This file has been exported from the software COBRApy and further processed with the JSBML-based ModelPolisher application.
Copyright © 2016 The Regents of the University of California.
Redistribution and use of any part of this model from BiGG Models knowledge-base, with or without modification, are permitted provided that the following conditions are met:
Redistributions of this SBML file must retain the above copyright notice, this list of conditions and the following disclaimer.
Redistributions in a different form must reproduce the above copyright notice, this list of conditions and the following disclaimer in the documentation and/or other materials provided with the distribution.
For specific licensing terms about this particular model and regulations of commercial use, see this model in BiGG Models knowledge-base.
References When using content from BiGG Models knowledge-base in your research works, please cite
King ZA, Lu JS, Dräger A, Miller PC, Federowicz S, Lerman JA, Ebrahim A, Palsson BO, and Lewis NE. (2015). BiGG Models: A platform for integrating, standardizing, and sharing genome-scale models. Nucl Acids Res. doi:10.1093/nar/gkv1049

Compartments: bioreactor (size 1)

Species
- Phosphate: symbol pi_e; initial 1
- Formate: symbol for_e; initial 1
- H+: symbol h_e; initial 1
- O2: symbol o2_e; initial 1
- D-Lactate: symbol lac__D_e; initial 1
- Pyruvate: symbol pyr_e; initial 1
- Ethanol: symbol etoh_e; initial 1
- L-Glutamine: symbol gln__L_e; initial 1
- 2-Oxoglutarate: symbol akg_e; initial 1
- CO2: symbol co2_e; initial 1
- Acetaldehyde: symbol acald_e; initial 1
- L-Glutamate: symbol glu__L_e; initial 1
- L-Malate: symbol mal__L_e; initial 1
- Fumarate: symbol fum_e; initial 1
- D-Fructose: symbol fru_e; initial 1
- Succinate: symbol succ_e; initial 1
- H2O: symbol h2o_e; initial 1
- Ammonium: symbol nh4_e; initial 1
- Acetate: symbol ac_e; initial 1
- D-Glucose: symbol glc__D_e; initial 1

Reactions
1. update_pi_e: Phosphate => (nothing)
   rate = -EX_pi_e
2. update_for_e: Formate => (nothing)
   rate = -EX_for_e
3. update_h_e: H+ => (nothing)
   rate = -EX_h_e
4. update_o2_e: O2 => (nothing)
   rate = -EX_o2_e
5. update_lac__D_e: D-Lactate => (nothing)
   rate = -EX_lac__D_e
6. update_pyr_e: Pyruvate => (nothing)
   rate = -EX_pyr_e
7. update_etoh_e: Ethanol => (nothing)
   rate = -EX_etoh_e
8. update_gln__L_e: L-Glutamine => (nothing)
   rate = -EX_gln__L_e
9. update_akg_e: 2-Oxoglutarate => (nothing)
   rate = -EX_akg_e
10. update_co2_e: CO2 => (nothing)
   rate = -EX_co2_e
11. update_acald_e: Acetaldehyde => (nothing)
   rate = -EX_acald_e
12. update_glu__L_e: L-Glutamate => (nothing)
   rate = -EX_glu__L_e
13. update_mal__L_e: L-Malate => (nothing)
   rate = -EX_mal__L_e
14. update_fum_e: Fumarate => (nothing)
   rate = -EX_fum_e
15. update_fru_e: D-Fructose => (nothing)
   rate = -EX_fru_e
16. update_succ_e: Succinate => (nothing)
   rate = -EX_succ_e
17. update_h2o_e: H2O => (nothing)
   rate = -EX_h2o_e
18. update_nh4_e: Ammonium => (nothing)
   rate = -EX_nh4_e
19. update_ac_e: Acetate => (nothing)
   rate = -EX_ac_e
20. update_glc__D_e: D-Glucose => (nothing)
   rate = -EX_glc__D_e

Parameters
EX_pi_e = 1 10^-3 mole 3600*second^-1; EX_for_e = 1 10^-3 mole 3600*second^-1; EX_h_e = 1 10^-3 mole 3600*second^-1; EX_o2_e = 1 10^-3 mole 3600*second^-1; EX_lac__D_e = 1 10^-3 mole 3600*second^-1; EX_pyr_e = 1 10^-3 mole 3600*second^-1; EX_etoh_e = 1 10^-3 mole 3600*second^-1; EX_gln__L_e = 1 10^-3 mole 3600*second^-1; EX_akg_e = 1 10^-3 mole 3600*second^-1; EX_co2_e = 1 10^-3 mole 3600*second^-1; EX_acald_e = 1 10^-3 mole 3600*second^-1; EX_glu__L_e = 1 10^-3 mole 3600*second^-1
EX_mal__L_e = 1 10^-3 mole 3600*second^-1; EX_fum_e = 1 10^-3 mole 3600*second^-1; EX_fru_e = 1 10^-3 mole 3600*second^-1; EX_succ_e = 1 10^-3 mole 3600*second^-1; EX_h2o_e = 1 10^-3 mole 3600*second^-1; EX_nh4_e = 1 10^-3 mole 3600*second^-1; EX_ac_e = 1 10^-3 mole 3600*second^-1; EX_glc__D_e = 1 10^-3 mole 3600*second^-1